Pathway figure: Schematic of the regulation of leucine on glutamate dehydrogenase (GDH) activity and ammonia metabolism by the mammalian target of rapamycin complex 1 (mTORC1)/sirtuin4 (SIRT4) pathway
Paper: L-leucine stimulates glutamate dehydrogenase activity and glutamate synthesis by regulating mTORC1/SIRT4 pathway in pig liver. Tongxin Wang, et al. Anim Nutr. 2018 Sep;4(3):329-337. PMC6116330, F5
Possible Homo sapiens genes, matched automatically to the figure's text: H6PD, SIRT4, RPTOR, MTOR, GLUL

Caption: Schematic of the regulation of leucine on glutamate dehydrogenase (GDH) activity and ammonia metabolism by the mammalian target of rapamycin complex 1 (mTORC1)/sirtuin4 (SIRT4) pathway. Leucine could activate mTORC1 signaling. Mammalian target of rapamycin complex 1 inhibits SIRT4 gene expression, in turn; decrease the inhibition of GDH activity from SIRT4. Indeed, leucine increases GDH activity and stimulates glutamate synthesis from different nitrogen sources by regulating mTORC1/SIRT4 pathway. In addition, leucine promotes the reversible conversion from glutamate to glutamine. GLUL = glutamate-ammonia ligase; GLNase = Gluta-minase; α-KG = α-ketoglutarate.
